MNXR196846: reaction in the MetaNetX namespace

Reaction: (Z)-2-aminobutenoic acid (MNXM1368149) + H2O (WATER) = L-threonine (MNXM142)
Mass and charge balanced.

The same reaction in each source database:
- MetaCyc RXN-15122: L-threonine => (Z)-2-aminobutenoate + H2O
- ModelSEED rxn45899: L-Threonine = H2O + 2-Aminobut-2-enoate
